A biosynthetic gene cluster
Organism: Streptomyces sp. NRRL F-4335 (NCBI taxon 1463850)
Biosynthetic class: NRPS, Type I; PKS
Locus: BK010686.1
Annotation: completeness unknown, quality questionable.

Genes, in cluster order
- ozeO (DAC76727.1): methyltransferase
- ozeA (DAC76728.1): type I polyketide synthase. predicted role: biosynthetic; domain order PKS_KS(Hybrid-KS) - PKS_DH2 - PP-binding
- ozeB (DAC76729.1): type I polyketide synthase. predicted role: biosynthetic; domain order PKS_KS(Trans-AT-KS) - Trans-AT_docking - PKS_KR
- ozeC (DAC76730.1): type I polyketide synthase. predicted role: biosynthetic; domain order PKS_KS(Trans-AT-KS) - Trans-AT_docking - PKS_DH2 - PKS_KR - PKS_PP - PKS_KS(Trans-AT-KS) - Trans-AT_docking - PKS_DH2 - PKS_KR - cMT - PKS_PP
- ozeD (DAC76731.1): methionyl-tRNA formyltransferase. predicted role: biosynthetic; domain order AMP-binding - PCP
- ozeE (DAC76732.1): oxazole cyclization protein
- ozeF (DAC76733.1): type I polyketide synthase. predicted role: biosynthetic; domain order PKS_KS(Hybrid-KS) - PKS_PP
- ozeG (DAC76734.1): type I polyketide synthase/non-ribosomal peptide synthetase. predicted role: biosynthetic; domain order PKS_KS(Trans-AT-KS) - Trans-AT_docking - PKS_KR - cMT - PP-binding - Condensation_LCL - AMP-binding - ACP - PKS_KS(Trans-AT-KS) - PKS_DH2 - PKS_KR - PKS_PP - PKS_KS(Trans-AT-KS) - PKS_KR - PP-binding - PKS_KS(Trans-AT-KS) - PKS_DH - ACP - PKS_KS(Trans-AT-KS) - ACP - Trans-AT_docking - PKS_KR - PKS_PP - PKS_KS(Trans-AT-KS)
- ozeH (DAC76735.1): type I polyketide synthase. predicted role: biosynthetic; domain order PKS_DH2 - ACP - PKS_KS(Trans-AT-KS) - PP-binding - Trans-AT_docking - cMT - PCP
- ozeI (DAC76736.1): non-ribosomal peptide synthetase. predicted role: biosynthetic; domain order Condensation_LCL - AMP-binding - nMT - PCP - Condensation_DCL
- ozeJ (DAC76737.1): malonyl CoA-acyl carrier protein transacylase. predicted role: biosynthetic; domain order PKS_AT - PKS_AT
- ozeK (DAC76738.1): cytochrome P450. predicted role: biosynthetic, additional; domains p450
- ozeL (DAC76739.1): cytochrome P450. predicted role: biosynthetic, additional; domains p450
- ozeM (DAC76740.1): crotonyl-CoA reductase/alcohol dehydrogenase. predicted role: biosynthetic, additional; domain order PKS_ER
- ozeN (DAC76741.1): 4'-phosphopantetheinyl transferase. predicted role: biosynthetic, additional; domain order ACPS

Assembly line
Modules named Unk have no recorded position, so they may be out of order or listed twice.
Module Unk01 on ozeD (NRPS type1): adenylation selecting glycine [Structure-based inference; Sequence-based prediction]. inactive
Module Unk02 on ozeG (NRPS type1): adenylation selecting glycine [Structure-based inference; Sequence-based prediction]. inactive
Module Unk03 on ozeI (NRPS type1): adenylation selecting serine [Structure-based inference; Sequence-based prediction]. inactive

References: PMID 30598544, doi:10.1038/s41589-018-0187-0

This cluster makes oxazolepoxidomycin A, oxazoltetraene acid, oxazoltriene acid (MIBiG BGC0001885).

Compounds
- oxazolepoxidomycin A: C35H49N3O10, 671.3418 Da; SMILES C/C(=C/C/C=C/C=C/C=C/C1=CN=CO1)C(O)C(C)(C)C(=O)NCC(O)C1OC1C(O)CC(C)C1(O)C(C)(C)C(=O)N(C)C12COC2=O; structure evidence: NMR [doi:10.1038/s41589-018-0187-0]; Mass spectrometry [doi:10.1038/s41589-018-0187-0]; database ids npatlas:NPA032911
- oxazoltetraene acid: C14H15NO3, 245.1052 Da; SMILES C/C(=C\C/C=C/C=C/C=C/C1=CN=CO1)C(=O)O; structure evidence: MS/MS [doi:10.1038/s41589-018-0187-0]; database ids npatlas:NPA032912
- oxazoltriene acid: C14H17NO3, 247.1208 Da; SMILES CC(CC/C=C/C=C/C=C/C1=CN=CO1)C(=O)O; structure evidence: MS/MS [doi:10.1038/s41589-018-0187-0]; database ids npatlas:NPA032913